Dclre1a (MGI:MGI:1930042)
Organism: Mus musculus
Type: Gene Ontology causal activity model

Annotated activities:
- Dclre1a acts causally upstream of or within nucleotide-excision repair [mutant phenotype: PMID 10848582]
Other statements:
- Dclre1a (located in nucleus) [sequence orthology: PMID 10848582]